One subsystem of iEK1008, a genome-scale metabolic model of Mycobacterium tuberculosis H37Rv: 24 reactions and 25 genes.

1. Cys-1D-myo-inositol 2-deoxy-D-glucopyranoside synthase
   ATP + L-Cysteine + 1D-myo-inositol 2-deoxy-D-glucopyranoside -> AMP + Cys-1D-myo-inositol 2-deoxy-D-glucopyranoside + 2 H+ + Diphosphate  (cytosol)
   Genes: mshC [Rv2130c]

2. Cytochrome oxidase bd (ubiquinol-8: 2 protons)
   2 H+ [cytosol] + 0.5 O2 [cytosol] + Ubiquinol-8 [cytosol] -> H2O [cytosol] + 2 H+ [extracellular space] + Ubiquinone-8 [cytosol]
   Genes: (cydB [Rv1622c] and cydC [Rv1620c]) or (cydB [Rv1622c] and cydD [Rv1621c])

3. CYTBD2
   2 H+ [cytosol] + Menaquinol 8 [cytosol] + 0.5 O2 [cytosol] -> H2O [cytosol] + 2 H+ [extracellular space] + Menaquinone 8 [cytosol]
   Genes: cydC [Rv1620c] and cydD [Rv1621c] and cydB [Rv1622c] and cydA [Rv1623c]

4. Catalase, EC 1.11.1.21, 1.11.1.6
   2 Hydrogen peroxide -> 2 H2O + O2  (cytosol)
   Genes: katG [Rv1908c]

5. FETRANS
   Iron(II) mycobactin T <-> Fe2+ + Mycobactin T  (cytosol)

6. Glutathione synthetase, EC 6.3.2.3
   ATP + Gamma-L-Glutamyl-L-cysteine + Glycine -> ADP + Reduced glutathione + H+ + Phosphate  (cytosol)

7. MSHOXH
   H2O + Mycothiol conjugated aldehyde -> Formate + H+ + Mycothiol (reduced)  (cytosol)

8. Formate-hydrogen lyase
   Formate + H+ -> CO2 + Hydrogen  (cytosol)
   Genes: hycD [Rv0084]

9. FORMCOAL
   ATP + Coenzyme A + Formate <-> AMP + Formyl-CoA(4-) + Diphosphate  (cytosol)

10. Formyl coa hydrolase, EC 3.1.2.10
   Formyl-CoA(4-) + H2O -> Coenzyme A + Formate + H+  (cytosol)
   Genes: fcoT [Rv0098] or tesB2 [Rv2605c] or tesB1 [Rv1618]

11. BMNMSHS
   Bimane + Mycothiol (reduced) -> Bimane conjugated mycothiol (mtb) + 2 H+  (cytosol)

12. MYCTR
   2 Mycothiol (reduced) + Nicotinamide adenine dinucleotide phosphate <-> H+ + Mycothiol (oxidized - dimer) + Nicotinamide adenine dinucleotide phosphate - reduced  (cytosol)
   Genes: mtr [Rv2855]

13. MYCTR2
   Oxidized glutathione + 2 Mycothiol (reduced) -> 2 Reduced glutathione + Mycothiol (oxidized - dimer)  (cytosol)
   Genes: mtr [Rv2855]

14. NO
   Nitric oxide + Superoxide anion -> Nitrate  (cytosol)

15. Peroxidase (multiple substrates), EC 1.11.1.7, 1.11.1.21, 1.11.1.6
   Hydrogen peroxide + Methanol -> Formaldehyde + 2 H2O  (cytosol)

16. Aldehyde dehydrogenase  formaldehyde  NAD, EC 1.2.1.46
   Formaldehyde + H2O + Nicotinamide adenine dinucleotide -> Formate + 2 H+ + Nicotinamide adenine dinucleotide - reduced  (cytosol)
   Genes: mscR [Rv2259] or Rv1895 or adhC [Rv3045]

17. MNXR21171
   H2O + 1-O-(2-Acetamido-2-deoxy-alpha-D-glucopyranosyl)-1D-myo-inositol 3-phosphate <-> 2 H+ + 1D-myo-inositol 2-Acetamido-2-deoxy-D-glucopyranoside + Phosphate  (cytosol)

18. MNXR84814
   6 Oxidized ferredoxin + 3 H2O + Hydrogen sulfide <-> 6 Reduced ferredoxin + 8 H+ + Sulfite  (cytosol)
   Genes: sirA [Rv2391]

19. Nitronate Monooxygenase
   Ethanolamine + Reduced FMN + O2 -> Acetaldehyde + FMN + Nitrite  (cytosol)
   Genes: Rv0021c or Rv1533 or Rv1894c or Rv2781c or Rv3553

20. Nitrite Reductase (NADH), EC 1.7.1.4, 1.7.1.15
   5 H+ + 3 Nicotinamide adenine dinucleotide - reduced + Nitrite -> 2 H2O + 3 Nicotinamide adenine dinucleotide + Ammonium  (cytosol)
   Genes: nirB [Rv0252] and nirD [Rv0253]

21. Nitrite reductase (NADPH), EC 1.7.1.4
   4 H+ + 3 Nicotinamide adenine dinucleotide phosphate - reduced + Nitrite -> H2O + 3 Nicotinamide adenine dinucleotide phosphate + Ammonium hydroxide  (cytosol)
   Genes: nirB [Rv0252] and nirD [Rv0253]

22. CMCBTFL
   Carboxymycobactin T (R=8 carbon, final carbon is carboxyl group) [cytosol] + Iron (Fe3+) [extracellular space] -> Iron(III) chelated carboxymycobactin T (R=8 carbon, final carbon is carboxyl group) [cytosol]
   Genes: viuB [Rv2895c] and irtA [Rv1348] and irtB [Rv1349]

23. CMCBTFU
   Iron(III) chelated carboxymycobactin T (R=8 carbon, final carbon is carboxyl group) -> Carboxymycobactin T (R=8 carbon, final carbon is carboxyl group) + Iron (Fe3+)  (cytosol)
   Genes: viuB [Rv2895c] and irtA [Rv1348] and irtB [Rv1349]

24. Fe(III) reduction
   Flavin adenine dinucleotide reduced + 2 Iron (Fe3+) -> Flavin adenine dinucleotide oxidized + 2 Fe2+ + 2 H+  (cytosol)

Genes: mshC, viuB, irtA, irtB, mscR, Rv1895, adhC, cydB, cydC, cydD, cydA, katG, hycD, fcoT, tesB2, tesB1, mtr, nirB, nirD, sirA, Rv0021c, Rv1533, Rv1894c, Rv2781c, Rv3553

Subsystem: Redox Metabolism